PGR (Homo sapiens): relations recorded in PhosphoSitePlus

PGR has its phosphorylation controlled by CDK2 [PMID 7476977, 7983041, 8662865, 8702648, 9171245, 10628747 and 25 more]; CSNK2A1 [PMID 7983041, 8702648, 11110801, 21518957, 23921636, 24719451 and 2 more]; GSK3B [PMID 23880761]; MAP2K1 [PMID 7476977, 8702648, 10628747, 10655479, 11110801, 11509655 and 15 more]; MAPK1 [PMID 7476977, 8702648, 10628747, 10655479, 11110801, 11509655 and 15 more]; MAPK3 [PMID 7476977, 8702648, 10628747, 10655479, 11110801, 11509655 and 15 more]; PRKCA [PMID 9171245, 11110801, 15572662, 18202149, 20008003, 23921636 and 4 more]; PRKCD [PMID 9171245, 11110801, 15572662, 18202149, 20008003, 23921636 and 4 more].